Ortholog: vascular cell adhesion molecule 1
KEGG ortholog K06527
Symbol: VCAM1, CD106

Pathways
NF-kappa B signaling pathway (map04064)
Cell adhesion molecules (map04514)
Integrin signaling (map04518)
TNF signaling pathway (map04668)
Leukocyte transendothelial migration (map04670)
AGE-RAGE signaling pathway in diabetic complications (map04933)
African trypanosomiasis (map05143)
Malaria (map05144)
Lipid and atherosclerosis (map05417)
Fluid shear stress and atherosclerosis (map05418)

Functional classification
KEGG Orthology (KO) > Brite Hierarchies > Protein families: signaling and cellular processes > Cell adhesion molecules
KEGG Orthology (KO) > Brite Hierarchies > Protein families: signaling and cellular processes > CD molecules
KEGG Orthology (KO) > Brite Hierarchies > Protein families: signaling and cellular processes > Lectins
Cell adhesion molecules > Immunoglobulin superfamily > VCAM
CD molecules > Proteins
Lectins > I-type lectins (Siglecs)

Genes in model organisms
Homo sapiens (human): VCAM1
Mus musculus (house mouse): Vcam1
Rattus norvegicus (rat): Vcam1
Danio rerio (zebrafish): vcam1b

References
Osborn L et al. Direct expression cloning of vascular cell adhesion molecule 1, a cytokine-induced endothelial protein that binds to lymphocytes. Cell 59:1203-11 (1989) PMID:2688898
Braun M et al. Cellular adhesion molecules on vascular smooth muscle cells. Cardiovasc Res 41:395-401 (1999) doi:10.1016/S0008-6363(98)00302-2
